Kinetic measurements of one enzymatic reaction
Escherichia coli: uracil phosphoribosyltransferase (EC 2.4.2.9). Source: Uridine-5'-monophosphate pyrophosphorylase activity from Escherichia coli (PMID 11947279).
  forward direction; activated by GTP; rate law Michaelis-Menten; pH 7.8, 37 °C; concentration(5-Phospho-alpha-D-ribose 1-diphosphate) 8e-05 to 0.0002 M, concentration(unknown compound) 0.124 mg/ml, Km(Uracil) 4e-06 M, EC50(GTP) 0.0001 M, concentration(GTP) 0.001 M, concentration(Uracil) 0 to 0.0001 M
  forward direction; activated by GTP; rate law Michaelis-Menten; pH 7.8, 37 °C; concentration(unknown compound) 0.124 mg/ml, concentration(5-Phospho-alpha-D-ribose 1-diphosphate) 2.5e-06 to 0.0001 M, concentration(Uracil) 8e-06 to 2e-05 M, concentration(GTP) 0.001 M, Km(5-Phospho-alpha-D-ribose 1-diphosphate) 2e-05 M
Lactobacillus gasseri: uracil phosphoribosyltransferase (EC 2.4.2.9). Source: Conversion of uracil and orotate to uridine 5'-phosphate by enzymes in lactobacilli (PMID 13438895).
  forward direction; activated by Reduced glutathione; cofactor Mg2+; pH 7.4, 37 °C; concentration(Mg2+) 0.003 M, concentration(Uracil) 0.0001 M, concentration(5-Phospho-alpha-D-ribose 1-diphosphate) 3e-05 to 0.035 M, Km(5-Phospho-alpha-D-ribose 1-diphosphate) 4.4e-05 M, concentration(Reduced glutathione) 0.005 M
Pisum sativum: uracil phosphoribosyltransferase (EC 2.4.2.9). Source: Properties of pea seedling uracil phosphoribosyltransferase and its distribution in other plants (PMID 16660311).
  forward direction; tissue seedling; cofactor Mg2+; rate law Michaelis-Menten; pH 8.5, 30 °C; concentration(Uracil) 1e-07 to 1.18e-05 M, concentration(Mg2+) 0.0005 M, concentration(5-Phospho-alpha-D-ribose 1-diphosphate) 0.0001 M, concentration(unknown compound) 0.16 to 0.25 mg/ml, Km(Uracil) 7e-07 M
  forward direction; tissue seedling; cofactor Mg2+; rate law Michaelis-Menten; pH 8.5, 30 °C; concentration(Uracil) 5.8e-06 M, concentration(5-Phospho-alpha-D-ribose 1-diphosphate) 3.1e-06 to 0.0001 M, Km(5-Phospho-alpha-D-ribose 1-diphosphate) 1.1e-05 M, concentration(Mg2+) 0.0005 M
Salmonella typhimurium: orotate phosphoribosyltransferase (EC 2.4.2.10).
  forward direction; rate law Michaelis-Menten; pH 8, 30 °C; concentration(Uracil) 0.001 M, kcat 0.9 ± 0.04 s^-1, Km(Uracil) 0.00316 ± 2.5e-05 M, concentration(unknown compound) 0.6 mg/ml, concentration(5-Phospho-alpha-D-ribose 1-diphosphate) 0.001 M, kcat/Km(Uracil) 300 M^-1 s^-1

Reaction: Uracil + 5-Phospho-alpha-D-ribose 1-diphosphate <-> Diphosphate + Uridine 5'-phosphate (SABIO-RK)